Thermodynamics of the reactions of cholesterol oxidase and catalase (EC 1.1.3.6&1.11.1.6), NIST TECRDB

cholesterol(aq) + 1/2 O2(aq) = cholest-4-en-3-one(aq) + H2O(l)
  Rehak N.N.; Young D.S.; Clin. Chem. (Winston-Salem N.C.); 28 2235 (1982). Method: calorimetry. Buffer: phosphate.
  - T 303.15 K, pH 6.9, rating B
cholesterol(aq) + 1/2 O2(aq) = cholest-4-en-3-one(aq) + H2O(l)
  McGuinness E.T.; Brown H.D.; Chattopadhyay S.K.; Chen F.; Biochim. Biophys. Acta; 530 247 (1978). Method: calorimetry. Buffer: phosphate (0.067 mol dm-3).
  - T 303.15 K, pH 7, rating B